Pathway figure: Signaling Pathways in Leukemic Stem Cells
Paper: Signaling Pathways in Leukemic Stem Cells. Lindsay Gurska, et al. Adv Exp Med Biol. ;1143:1-39. PMC7249489, F3
Automatic matches of the figure's words to Homo sapiens gene names (unchecked): GSK3B, APC, CTNNB1, LRP6, LRP5

Caption: Upon binding of one of the three TGFβ ligands (TGFβ1, TGFβ2, TGFβ3) to the type II TβRII receptor expressed on the cell surface of the HSC or LSC, TβRII multimerizes with a nearby type I TβRI receptor. Multimerization subsequently phosphorylates and activates the TβRI receptor. In the canonical TGFβ signaling pathway, one of the receptor-mediated SMAD transcription factors (R-SMAD 1, 2, 3, 5, 8) binds to the activated TβRI receptor via an adaptor molecule, thereby phosphorylating the R-SMAD. The activated R-SMAD dissociates with the TβRI receptor and binds to SMAD 4 in the cytosol. The heterodimeric R-SMAD/SMAD 4 complex is now able to translocate into the nucleus to turn on the transcription of TGFβ target genes such as p57Kip2. Canonical SMAD-dependent signaling can be inhibited by the inhibitory SMADs (Smad 6 and7), which function by either (1) dephosphorylating or recruiting the proteasomal E3 ligases to the TβRI receptor, or (2) competitively binding to SMAD 4. SMAD-independent signaling has also been characterized, as the activated TβRI receptor can activate the MAPK pathway and subsequent ERK, JNK, and/or p38 signaling pathways.
